EC 2.1.1.319: type I protein arginine methyltransferase (BRENDA) (part 1 of 2)
Reaction: 2 S-adenosyl-L-methionine + [protein]-L-arginine = 2 S-adenosyl-L-homocysteine + [protein]-Nomega,Nomega-dimethyl-L-arginine
Class: Transferases > Transferring one-carbon groups > Methyltransferases
Synonyms: CARM1, coactivator-associated arginine methyltransferase 1 variant 5, PRMT1, PRMT10, PRMT2, PRMT3, PRMT4, PRMT6, PRMT8, RMT1, Tb927.1.4690, Tb927.5.3960

Hernando, C.E.; Sanchez, S.E.; Mancini, E.; Yanovsky, M.J. Genome wide comparative analysis of the effects of PRMT5 and PRMT4/CARM1 arginine methyltransferases on the Arabidopsis thaliana transcriptome (2015), BMC Genomics, 16, 192.
Organisms: Arabidopsis thaliana
Protein: PRMT10 (Q9MAT5) (isoform PRMT4)
Function: physiological function (arginine methyltransferases type II PRMT5 and type I PRMT4 mutants show similar alterations in flowering time, photomorphogenic responses and salt stress tolerance, while only prmt5 mutants exhibits alterations in circadian rhythms. PRMT5 and PRMT4s coregulate the expression and splicing of key regulatory genes associated with transcription, RNA processing, responses to light, flowering, and abiotic stress tolerance)
Names used: CARM1; PRMT10; PRMT4

Fisk, J.C.; Zurita-Lopez, C.; Sayegh, J.; Tomasello, D.L.; Clarke, S.G.; Read, L.K. TbPRMT6 is a type I protein arginine methyltransferase that contributes to cytokinesis in Trypanosoma brucei (2010), Eukaryot. Cell, 9, 866-877.
Organisms: Trypanosoma brucei brucei, Trypanosoma brucei brucei 927 / 4 GUTat10.1 / TREU927
Protein: Tb05.6E7.1000;Tb927.5.3960 (Q57U70) [Trypanosoma brucei brucei, Trypanosoma brucei brucei 927 / 4 GUTat10.1 / TREU927]
Substrates and products: isoform PRMT6 is a type I PRMT, catalyzing the production of monomethylarginine and asymmetric dimethylarginine residues. Enzyme does not methylate several Trypanosoma brucei glycine/arginine-rich proteins tested [Trypanosoma brucei brucei, Trypanosoma brucei brucei 927 / 4 GUTat10.1 / TREU927]; S-adenosyl-L-methionine + [bovine mixed histones]-L-arginine -> S-adenosyl-L-homocysteine + [bovine mixed histones]-Nomega-methyl-L-arginine [Trypanosoma brucei brucei, Trypanosoma brucei brucei 927 / 4 GUTat10.1 / TREU927]; S-adenosyl-L-methionine + [protein]-Nomega-methyl-L-arginine -> S-adenosyl-L-homocysteine + [protein]-Nomega,Nomega-dimethyl-L-arginine [Trypanosoma brucei brucei, Trypanosoma brucei brucei 927 / 4 GUTat10.1 / TREU927]
Function: physiological function (knockdown of isoform PRMT6 in both procyclic form and bloodstream form Trypanosoma brucei leads to a modest but reproducible effect on parasite growth in culture. Upon PRMT6 depletion, both procyclic form and bloodstream form exhibit aberrant morphologies indicating defects in cell division, and these defects differ in the two life cycle stages. PRMT6-associated proteins are histones, components of the nuclear pore complex, and flagellar proteins) [Trypanosoma brucei brucei]
Names used: PRMT6 [Trypanosoma brucei brucei]; Tb927.5.3960 [Trypanosoma brucei brucei]

Tsai, Y.J.; Pan, H.; Hung, C.M.; Hou, P.T.; Li, Y.C.; Lee, Y.J.; Shen, Y.T.; Wu, T.T.; Li, C. The predominant protein arginine methyltransferase PRMT1 is critical for zebrafish convergence and extension during gastrulation (2011), FEBS J., 278, 905-917.
Organisms: Danio rerio
Protein: Q803D9
Function: physiological function (knockdown of isoform PRMT1 results in delayed growth, shortened body-length, curled tails and cardiac edema. PRMT1 protein level, type I protein arginine methyltransferase activity, specific asymmetric protein arginine methylation and histone H4 R3 methylation all decreased in the knockdown mutants. The mutants show defective convergence and extension and the abnormalities are more severe at the posterior than the anterior parts. Cell migration defects are observed in the mutant embryos)
Source tissue: isoform PRMT1 transcripts are detected from the zygote period to the early larva stage
Names used: PRMT1

Tang, J.; Gary, J.D.; Clarke, S.; Herschman, H.R. PRMT 3, a type I protein arginine N-methyltransferase that differs from PRMT1 in its oligomerization, subcellular localization, substrate specificity, and regulation (1998), J. Biol. Chem., 273, 16935-16945.
Organisms: Rattus norvegicus
Protein: Prmt3 (O70467)
Substrates and products: isoform PRMT3 asymmetrically dimethylates arginine residues present both in the substrate GST-GAR and in substrate proteins present in hypomethylated extracts of a yeast rmt1 mutant that lacks type I arginine methyltransferase activity; S-adenosyl-L-methionine + [GST-GAR protein]-L-arginine -> S-adenosyl-L-homocysteine + [GST-GAR protein]-Nomega-methyl-L-arginine (substrate is a fusion protein of Schistosoma japonicum glutathione S-transferase protein to the first 148 amino acids of human fibrillarin, containing 14 arginine residues in a glycine-rich region); S-adenosyl-L-methionine + [GST-GAR protein]-Nomega-methyl-L-arginine -> S-adenosyl-L-homocysteine + [GST-GAR protein]-Nomega,Nomega-dimethyl-L-arginine
Localisation: cytoplasm (predominant localization)
Source tissue: PC-12 cell (constitutive expression); Rat-1 cell
Subunits: monomer (1 * 59400, calculated, 1 * 60000, SDS-PAGE)
Molecular weight: 59400 Da (1 * 59400, calculated, 1 * 60000, SDS-PAGE); 60000 Da (1 * 59400, calculated, 1 * 60000, SDS-PAGE); 64000 Da (gel filtration)
Names used: PRMT3

Tang, J.; Kao, P.N.; Herschman, H.R. Protein-arginine methyltransferase I, the predominant protein-arginine methyltransferase in cells, interacts with and is regulated by interleukin enhancer-binding factor 3 (2000), J. Biol. Chem., 275, 19866-19876.
Organisms: Homo sapiens
Protein: PRMT1 (Q99873) (isoform PRMT1)
Substrates and products: S-adenosyl-L-methionine + [interleukin enhancer-binding factor ILF3]-L-arginine -> S-adenosyl-L-homocysteine + [interleukin enhancer-binding factor ILF3]-Nomega-methyl-L-arginine (product: the COOH-terminal region of ILF3, rich in arginine, glycine, and serine, is responsible for the strong interaction between PRMT1 and ILF3 and is the site of ILF3 methylation by PRMT1); S-adenosyl-L-methionine + [interleukin enhancer-binding factor ILF3]-Nomega-methyl-L-arginine -> S-adenosyl-L-homocysteine + [interleukin enhancer-binding factor ILF3]-Nomega,Nomega-dimethyl-L-arginine (product: the COOH-terminal region of ILF3, rich in arginine, glycine, and serine, is responsible for the strong interaction between PRMT1 and ILF3 and is the site of ILF3 methylation by PRMT1)
Activators (+): interleukin enhancer-binding factor ILF3 (isoform PRMT1 and ILF3 coprecipitate in immunoprecipitation assays and can be isolated together in pull-down experiments. ILF3 is a robust substrate for methylation by PRMT1 and can modulate PRMT1 activity in in vitro methylation assays. The COOH-terminal region of ILF3, rich in arginine, glycine, and serine, is responsible for the strong interaction between PRMT1 and ILF3 and is the site of ILF3 methylation by PRMT1)
Localisation: nucleus (isoform PRMT1 and interleukin enhancer-binding factor ILF3 colocalize in the nucleus)
Source tissue: HeLa cell
Names used: PRMT1

Tang, J.; Frankel, A.; Cook, R.J.; Kim, S.; Paik, W.K.; Williams, K.R.; Clarke, S.; Herschman, H.R. PRMT1 is the predominant type I protein arginine methyltransferase in mammalian cells (2000), J. Biol. Chem., 275, 7723-7730.
Organisms: Rattus norvegicus
Protein: Prmt1 (Q63009)
Substrates and products: S-adenosyl-L-methionine + [GST-GAR protein]-L-arginine -> S-adenosyl-L-homocysteine + [GST-GAR protein]-Nomega-methyl-L-arginine; S-adenosyl-L-methionine + [heterogeneous nuclear ribonucleoprotein A1]-Nomega-methyl-L-arginine -> S-adenosyl-L-homocysteine + [heterogeneous nuclear ribonucleoprotein A1]-Nomega,Nomega-dimethyl-L-arginine
Function: physiological function (PRMT1 contributes the major type I protein arginine methyltransferase enzyme activity present in mammalian cells and tissues)
Source tissue: brain; liver; Rat-1 cell (isoform PRMT1 is the predominant protein arginine methyltransferase in RAT1 cells); testis
Names used: PRMT1

Frankel, A.; Yadav, N.; Lee, J.; Branscombe, T.L.; Clarke, S.; Bedford, M.T. The novel human protein arginine N-methyltransferase PRMT6 is a nuclear enzyme displaying unique substrate specificity (2002), J. Biol. Chem., 277, 3537-3543.
Organisms: Homo sapiens
Protein: PRMT6 (Q96LA8) (isoform PRMT6)
Substrates and products: S-adenosyl-L-methionine + [GST-GAR protein]-L-arginine -> S-adenosyl-L-homocysteine + [GST-GAR protein]-Nomega-methyl-L-arginine; S-adenosyl-L-methionine + [GST-GAR protein]-Nomega-methyl-L-arginine -> S-adenosyl-L-homocysteine + [GST-GAR protein]-Nomega,Nomega-dimethyl-L-arginine; S-adenosyl-L-methionine + [GST-PRMT6]-L-arginine -> S-adenosyl-L-homocysteine + [GST-PRMT6]-Nomega-methyl-L-arginine (product: self-methylation of glutathione S-transferase-PRMT6 fusion protein in the PRMT6-moiety); S-adenosyl-L-methionine + [GST-PRMT6]-Nomega-methyl-L-arginine -> S-adenosyl-L-homocysteine + [GST-PRMT6]-Nomega,Nomega-dimethyl-L-arginine (product: self-methylation of glutathione S-transferase-PRMT6 fusion protein in the PRMT6-moiety); S-adenosyl-L-methionine + [yeast Npl3 protein]-L-arginine -> S-adenosyl-L-homocysteine + [yeast Npl3protein]-Nomega-methyl-L-arginine; S-adenosyl-L-methionine + [yeast Npl3 protein]-Nomega-methyl-L-arginine -> S-adenosyl-L-homocysteine + [yeast Npl3 protein]-Nomega,Nomega-dimethyl-L-arginine
Specific activity: 0.000144 µmol/min/mg (37°C, pH 7.4)
Source tissue: kidney; testis
Subunits: x * 41900 calcualted
Molecular weight: 41900 Da (x * 41900 calcualted)
Names used: PRMT6

Lee, J.; Sayegh, J.; Daniel, J.; Clarke, S.; Bedford, M.T. PRMT8, a new membrane-bound tissue-specific member of the protein arginine methyltransferase family (2005), J. Biol. Chem., 280, 32890-32896.
Organisms: Homo sapiens
Protein: PRMT8 (Q9NR22) (isoform PRMT8)
Substrates and products: S-adenosyl-L-methionine + [GST-GAR protein]-L-arginine -> S-adenosyl-L-homocysteine + [GST-GAR protein]-Nomega-methyl-L-arginine; S-adenosyl-L-methionine + [GST-GAR protein]-Nomega-methyl-L-arginine -> S-adenosyl-L-homocysteine + [GST-GAR protein]-Nomega,Nomega-dimethyl-L-arginine; S-adenosyl-L-methionine + [histone H4]-L-arginine -> S-adenosyl-L-homocysteine + [histone H4]-Nomega-methyl-L-arginine; S-adenosyl-L-methionine + [histone H4]-Nomega-methyl-L-arginine -> S-adenosyl-L-homocysteine + [histone H4]-Nomega,Nomega-dimethyl-L-arginine; S-adenosyl-L-methionine + [yeast Npl3 protein]-L-arginine -> S-adenosyl-L-homocysteine + [yeast Npl3protein]-Nomega-methyl-L-arginine; S-adenosyl-L-methionine + [yeast Npl3 protein]-Nomega-methyl-L-arginine -> S-adenosyl-L-homocysteine + [yeast Npl3 protein]-Nomega,Nomega-dimethyl-L-arginine
Localisation: plasma membrane (isoform PRMT8 is associated with the plasma membrane due to N-terminal myristoylation)
Source tissue: brain (PRMT8 is largely expressed in brain)
Post-translational modification: the N-terminal end of isoform PRMT8 harbors a myristoylation motif. PRMT8 is modified by the attachment of a myristate to the glycine residue after the initiator methionine, resulting in its association with the plasma membrane
Names used: PRMT8

Koelbel, K.; Ihling, C.; Bellmann-Sickert, K.; Neundorf, I.; Beck-Sickinger, A.G.; Sinz, A.; Kuehn, U.; Wahle, E. Type I arginine methyltransferases PRMT1 and PRMT-3 act distributively (2009), J. Biol. Chem., 284, 8274-8282.
Organisms: Homo sapiens
Protein: PRMT1 (Q99873)
Substrates and products: 2 S-adenosyl-L-methionine + [PABPN1 mutant DeltaC20]-L-arginine -> 2 S-adenosyl-L-homocysteine + [PABPN1 mutant DeltaC0]-Nomega,Nomega'-dimethyl-L-arginine (product: overall reaction); 2 S-adenosyl-L-methionine + [PABPN1 mutant DeltaC27]-L-arginine -> 2 S-adenosyl-L-homocysteine + [PABPN1 mutant DeltaC27]-Nomega,Nomega'-dimethyl-L-arginine (product: overall reaction); 2 S-adenosyl-L-methionine + [PABPN1 mutant DeltaC33]-L-arginine -> 2 S-adenosyl-L-homocysteine + [PABPN1 mutant DeltaC33]-Nomega,Nomega'-dimethyl-L-arginine (product: overall reaction); 2 S-adenosyl-L-methionine + [PABPN1 mutant DeltaC40]-L-arginine -> 2 S-adenosyl-L-homocysteine + [PABPN1 mutant DeltaC40]-Nomega,Nomega'-dimethyl-L-arginine (product: overall reaction); 2 S-adenosyl-L-methionine + [PABPN1 mutant DELTAC8]-L-arginine -> 2 S-adenosyl-L-homocysteine + [PABPN1 mutant DELTAC8]-Nomega,Nomega'-dimethyl-L-arginine (product: overall reaction); 2 S-adenosyl-L-methionine + [PABPN1 protein]-L-arginine -> 2 S-adenosyl-L-homocysteine + [PABPN1 protein]-Nomega,Nomega'-dimethyl-L-arginine (product: overall reaction); the consecutive transfer of two methyl groups to a single arginine side chain by isoform PRMT1 occurs in a distributive manner, i.e. with intermittent release of the monomethylated intermediate. The reaction is distributive even with substrates containing multiple methyl-accepting arginines, including one with 13 such residues. PRMT1 also does not prefer substrates already containing one or more singly or doubly methylated arginine residues, but the efficiency of methylation of one particular protein strongly depends on the number of methyl-accepting arginine residues it contains; S-adenosyl-L-methionine + FYSGFNS-dimethyl-R8-P-dimethyl-R10-GRVYATSWY -> S-adenosyl-L-homocysteine + ?; S-adenosyl-L-methionine + FYSGFNS-dimethyl-R8-PRG-dimethyl-R12-VYATSWY -> S-adenosyl-L-homocysteine + FYSGFNS-dimethyl-R8-P-methyl-R10-G-dimethyl-R12-VYATSWY; S-adenosyl-L-methionine + FYSGFNS-dimethyl-R8-PRGRVYATSWY -> S-adenosyl-L-homocysteine + FYSGFNS-dimethyl-R8-P-methyl-R10-GRVYATSWY; S-adenosyl-L-methionine + FYSGFNSRP-dimethyl-R10-G-dimethyl-R12-VYATSWY -> S-adenosyl-L-homocysteine + ?; S-adenosyl-L-methionine + FYSGFNSRP-methyl-R10-GRVYATSWY -> S-adenosyl-L-homocysteine + FYSGFNSRP-dimethyl-R10-GRVYATSWY (substrate is derived from bovine PABPN1. Methylation by isoform PRMT1 occurs exclusively at Arg10)
KM: 0.00003 mM for [PABPN1 mutant DeltaC33]-L-arginine (pH not specified in the publication, temperature not specified in the publication); 0.00007 mM for [PABPN1 mutant DeltaC27]-L-arginine (pH not specified in the publication, temperature not specified in the publication); 0.00018 mM for [PABPN1 mutant DELTAC8]-L-arginine (pH not specified in the publication, temperature not specified in the publication); 0.00037 mM for [PABPN1 mutant DeltaC20]-L-arginine (pH not specified in the publication, temperature not specified in the publication); 0.00061 mM for FYSGFNS-dimethyl-R8-PRGRVYATSWY (pH not specified in the publication, temperature not specified in the publication); 0.00069 mM for FYSGFNSRP-methyl-R10-GRVYATSWY (pH not specified in the publication, temperature not specified in the publication); 0.0007 mM for FYSGFNS-dimethyl-R8-PRG-dimethyl-R12-VYATSWY (pH not specified in the publication, temperature not specified in the publication); 0.00323 mM for [PABPN1 mutant DeltaC40]-L-arginine (pH not specified in the publication, temperature not specified in the publication); 0.008 mM for FYSGFNSRP-dimethyl-R10-G-dimethyl-R12-VYATSWY (pH not specified in the publication, temperature not specified in the publication); 0.0222 mM for FYSGFNS-dimethyl-R8-P-dimethyl-R10-GRVYATSWY (pH not specified in the publication, temperature not specified in the publication)
kcat: 0.00021 s-1 for [PABPN1 mutant DeltaC33]-L-arginine (pH not specified in the publication, temperature not specified in the publication); 0.00042 s-1 for [PABPN1 mutant DeltaC40]-L-arginine (pH not specified in the publication, temperature not specified in the publication); 0.0017 s-1 for [PABPN1 mutant DeltaC27]-L-arginine (pH not specified in the publication, temperature not specified in the publication); 0.0024 s-1 for FYSGFNS-dimethyl-R8-P-dimethyl-R10-GRVYATSWY (pH not specified in the publication, temperature not specified in the publication); 0.0027 s-1 for FYSGFNSRP-dimethyl-R10-G-dimethyl-R12-VYATSWY (pH not specified in the publication, temperature not specified in the publication); 0.0072 s-1 for [PABPN1 mutant DeltaC20]-L-arginine (pH not specified in the publication, temperature not specified in the publication); 0.012 s-1 for FYSGFNSRP-methyl-R10-GRVYATSWY (pH not specified in the publication, temperature not specified in the publication); 0.018 s-1 for FYSGFNS-dimethyl-R8-PRGRVYATSWY (pH not specified in the publication, temperature not specified in the publication); 0.021 s-1 for FYSGFNS-dimethyl-R8-PRG-dimethyl-R12-VYATSWY (pH not specified in the publication, temperature not specified in the publication); 0.023 s-1 for [PABPN1 mutant DELTAC8]-L-arginine (pH not specified in the publication, temperature not specified in the publication)
kcat/KM: 0.1 mM-1 s-1 for FYSGFNS-dimethyl-R8-P-dimethyl-R10-GRVYATSWY (pH not specified in the publication, temperature not specified in the publication); 0.1 mM-1 s-1 for [PABPN1 mutant DeltaC40]-L-arginine (pH not specified in the publication, temperature not specified in the publication); 0.3 mM-1 s-1 for FYSGFNSRP-dimethyl-R10-G-dimethyl-R12-VYATSWY (pH not specified in the publication, temperature not specified in the publication); 6.7 mM-1 s-1 for [PABPN1 mutant DeltaC33]-L-arginine (pH not specified in the publication, temperature not specified in the publication); 17.9 mM-1 s-1 for FYSGFNSRP-methyl-R10-GRVYATSWY (pH not specified in the publication, temperature not specified in the publication); 18.9 mM-1 s-1 for [PABPN1 mutant DeltaC20]-L-arginine (pH not specified in the publication, temperature not specified in the publication); 26.5 mM-1 s-1 for [PABPN1 mutant DeltaC27]-L-arginine (pH not specified in the publication, temperature not specified in the publication); 29.5 mM-1 s-1 for FYSGFNS-dimethyl-R8-PRGRVYATSWY (pH not specified in the publication, temperature not specified in the publication); 30.4 mM-1 s-1 for FYSGFNS-dimethyl-R8-PRG-dimethyl-R12-VYATSWY (pH not specified in the publication, temperature not specified in the publication); 133.8 mM-1 s-1 for [PABPN1 mutant DELTAC8]-L-arginine (pH not specified in the publication, temperature not specified in the publication)
Names used: PRMT1

Gupta, N.; Madapura, M.P.; Bhat, U.A.; Rao, M.R. Mapping of post-translational modifications of transition proteins, TP1 and TP2, and identification of protein arginine methyltransferase 4 and lysine methyltransferase 7 as methyltransferase for TP2 (2015), J. Biol. Chem., 290, 12101-12122.
Organisms: Rattus norvegicus
Protein: A0A068FP44
Substrates and products: S-adenosyl-L-methionine + transition protein TP2 -> S-adenosyl-L-homocysteine + methylated transition protein TP2 (product: enzyme methylates TP2 at Arg71, Arg75, and Arg92 residues. TP2R92me1 modifications appear in elongating to condensing spermatids and predominantly associated with the chromatin-bound TP2)
Names used: CARM1; coactivator-associated arginine methyltransferase 1 variant 5; PRMT4

Pelletier, M.; Pasternack, D.A.; Read, L.K. In vitro and in vivo analysis of the major type I protein arginine methyltransferase from Trypanosoma brucei (2005), Mol. Biochem. Parasitol., 144, 206-217.
Organisms: Trypanosoma brucei brucei, Trypanosoma brucei brucei 927 / 4 GUTat10.1 / TREU927
Protein: TB927.1.4690 (Q4GYA9) (isoform PRMT1) [Trypanosoma brucei brucei, Trypanosoma brucei brucei 927 / 4 GUTat10.1 / TREU927]
Substrates and products: S-adenosyl-L-methionine + [CGRGRGRGRGRGRGRG]-L-arginine -> S-adenosyl-L-homocysteine + [CGRGRGRGRGRGRGRG]-Nomega-methyl-L-arginine (substrate is a synthetic peptide) [Trypanosoma brucei brucei, Trypanosoma brucei brucei 927 / 4 GUTat10.1 / TREU927]; S-adenosyl-L-methionine + [CGRGRGRGRGRGRGRG]-Nomega-methyl-L-arginine -> S-adenosyl-L-homocysteine + [CGRGRGRGRGRGRGRG]-Nomega,Nomega-dimethyl-L-arginine (substrate i.e. Trypanosoma brucei mitochondrial RNA binding protein) [Trypanosoma brucei brucei, Trypanosoma brucei brucei 927 / 4 GUTat10.1 / TREU927]; S-adenosyl-L-methionine + [RGG1 protein]-L-arginine -> S-adenosyl-L-homocysteine + [RGG1 protein]-Nomega-methyl-L-arginine (substrate i.e. Trypanosoma brucei mitochondrial RNA binding protein) [Trypanosoma brucei brucei, Trypanosoma brucei brucei 927 / 4 GUTat10.1 / TREU927]; S-adenosyl-L-methionine + [RGG1 protein]-Nomega-methyl-L-arginine -> S-adenosyl-L-homocysteine + [RGG1 protein]-Nomega,Nomega-dimethyl-L-arginine (substrate i.e. Trypanosoma brucei mitochondrial RNA binding protein) [Trypanosoma brucei brucei, Trypanosoma brucei brucei 927 / 4 GUTat10.1 / TREU927]
Function: physiological function (disruption of gene expression does not result in a significant growth defect in procyclic form Trypanosoma brucei. Isoform PRMT1 knock down leads to a dramatic decrease in the cellular level of asymmetric dimethylarginine) [Trypanosoma brucei brucei]
Source tissue: enzyme is constitutively expressed during the Trypanosoma brucei life cycle [Trypanosoma brucei brucei]
Names used: PRMT1 [Trypanosoma brucei brucei]; Tb927.1.4690 [Trypanosoma brucei brucei]

Cha, B.; Park, Y.; Hwang, B.N.; Kim, S.Y.; Jho, E.H. Protein arginine methyltransferase 1 methylates Smurf2 (2015), Mol. Cells, 38, 723-728.
Organisms: Mus musculus
Substrates and products: S-adenosyl-L-methionine + [Smurf2]-L-arginine -> S-adenosyl-L-homocysteine + [Smurf2]-Nomega-methyl-L-arginine (Smurf2, i.e. a member of the HECT domain E3 ligase family. Smurf2, not Smurf1, is methylated by PRMT1. Among the type I PRMT family, only PRMT1 shows activity for Smurf2. Methylation sites are located within amino acid region 224-298 of Smurf2); S-adenosyl-L-methionine + [Smurf2]-Nomega-methyl-L-arginine -> S-adenosyl-L-homocysteine + [Smurf2]-Nomega,Nomega-dimethyl-L-arginine (Smurf2, i.e. a member of the HECT domain E3 ligase family. Smurf2, not Smurf1, is methylated by PRMT1. Among the type I PRMT family, only PRMT1 shows activity for Smurf2. Methylation sites are located within amino acid region 224-298 of Smurf2)
Function: physiological function (knockdown of isoform PRMT1 results in increased Smurf2 expression as well as inhibition of TGF-beta-mediated reporter activity)

Kim, D.I.; Park, M.J.; Choi, J.H.; Kim, I.S.; Han, H.J.; Yoon, K.C.; Park, S.W.; Lee, M.Y.; Oh, K.S.; Park, S.H. PRMT1 and PRMT4 regulate oxidative stress-induced retinal pigment epithelial cell damage in SIRT1-dependent and SIRT1-independent manners (2015), Oxid. Med. Cell. Longev., 2015, 617919.
Organisms: Homo sapiens
Protein: CARM1 (Q86X55), PRMT1 (Q99873) (CARM1 (Q86X55): isoform PRMT4; PRMT1 (Q99873): isoform PRMT1)
Function: physiological function (similar to H2O2 treatment, isoforms PRMT1 or PRMT4 overexpression increases retinal pigment epithelial cell damage. The H2O2-induced cell damage is attenuated by PRMT1 or PRMT4 knockdown and sirtuin SIRT1 overexpression); physiological function (similar to H2O2 treatment, isoforms PRMT1 or PRMT4 overexpression increases retinal pigment epithelial cell damage. The H2O2-induced cell damage is attenuated by PRMT1 or PRMT4 knockdown and sirtuin SIRT1 overexpression. SIRT1 expression is regulated by PRMT1)
Expression: up-regulated (H2O2 treatment increases isoforms PRMT1 and PRMT4 expression but decreases sirtuin SIRT1 expression. Similar to H2O2 treatment, PRMT1 or PRMT4 overexpression increases retinal pigment epithelial cell damage)
Source tissue: retinal pigment epithelial cell (retinal pigment epithelial cell)
Application: medicine (oxidative stress induces apoptosis both via isoform PRMT1 in a SIRT1-dependent manner and via PRMT4 in a SIRT1-independent manner)
Names used: CARM1; PRMT1; PRMT4

Eram, M.S.; Shen, Y.; Szewczyk, M.; Wu, H.; Senisterra, G.; Li, F.; Butler, K.V.; Kaniskan, H.U.e.; Speed, B.A.; Dela Sena, C.; Dong, A.; Zeng, H.; Schapira, M.; Brown, P.J.; Arrowsmith, C.H.; Barsyte-Lovejoy, D.; Liu, J.; Vedadi, M.; Jin, J. A potent, selective, and cell-active inhibitor of human type I protein arginine methyltransferases (2016), ACS Chem. Biol., 11, 772-781 .
Organisms: Homo sapiens
Protein: PRMT3 (O60678), CARM1 (Q86X55), PRMT6 (Q96LA8), PRMT1 (Q99873), PRMT8 (Q9NR22)
Inhibitors (-): N1-methyl-N1-([4-[3-(trifluoromethyl)phenyl]-1H-pyrrol-3-yl]methyl)ethane-1,2-diamine; N1-methyl-N1-([5-[3-(trifluoromethyl)phenyl]-2H-1,2,3-triazol-4-yl]methyl)ethane-1,2-diamine (the inhibitor is inactive against PRMT1, 3 and 4); N1-methyl-N1-[(4-[4-[(propan-2-yl)oxy]phenyl]-1H-pyrrol-3-yl)methyl]ethane-1,2-diamine (the inhibitor displays high potency for type I PRMTs including PRMT1, 3, 4, 6 and 8, but is completely inactive against type II and type III PRMTs, protein lysine methyltransferases and DNA methyltransferases. The inhibitor potently decreases cellular levels of histone arginine asymmetric dimethylation. MS094, a close analog of MS023, is developed which is inactive in biochemical and cellular assays, as a negative control for chemical biology studies. MS023 and MS094 are useful chemical tools for investigating the role of type I PRMTs in health and disease; the inhibitor displays high potency for type I PRMTs including PRMT1, 3, 4, 6 and 8, but is completely inactive against type II and type III PRMTs, protein lysine methyltransferases and DNA methyltransferases. The inhibitor potently decreases cellular levels of histone arginine asymmetric dimethylation. MS094, a close analog of MS023, is developed which is inactive in biochemical and cellular assays, as a negative control for chemical biology studies. MS023 and MS094 are useful chemical tools for investigating the role of type I PRMTs in health and disease; the inhibitor displays high potency for type I PRMTs including PRMT1, 3, 4, 6 and 8, but is completely inactive against type II and type III PRMTs, protein lysine methyltransferases and DNA methyltransferases. The inhibitor potently decreases cellular levels of histone arginine asymmetric dimethylation. MS094, a close analog of MS023, is developed which is inactive in biochemical and cellular assays, as a negative control for chemical biology studies. MS023 and MS094 are useful chemical tools for investigating the role of type I PRMTs in health and disease; the inhibitor displays high potency for type I PRMTs including PRMT1, 3, 4, 6 and 8, but is completely inactive against type II and type III PRMTs, protein lysine methyltransferases and DNA methyltransferases. The inhibitor potently decreases cellular levels of histone arginine asymmetric dimethylation. MS094, a close analog of MS023, is developed which is inactive in biochemical and cellular assays, as a negative control for chemical biology studies. MS023 and MS094 are useful chemical tools for investigating the role of type I PRMTs in health and disease)
IC50: 0.000004 mM for N1-methyl-N1-[(4-[4-[(propan-2-yl)oxy]phenyl]-1H-pyrrol-3-yl)methyl]ethane-1,2-diamine (pH and temperature not specified in the publication); 0.000009 mM for N1-methyl-N1-([4-[3-(trifluoromethyl)phenyl]-1H-pyrrol-3-yl]methyl)ethane-1,2-diamine (pH and temperature not specified in the publication); 0.00003 mM for N1-methyl-N1-[(4-[4-[(propan-2-yl)oxy]phenyl]-1H-pyrrol-3-yl)methyl]ethane-1,2-diamine (pH and temperature not specified in the publication); 0.000119 mM for N1-methyl-N1-[(4-[4-[(propan-2-yl)oxy]phenyl]-1H-pyrrol-3-yl)methyl]ethane-1,2-diamine (pH and temperature not specified in the publication); 0.00023 mM for N1-methyl-N1-([5-[3-(trifluoromethyl)phenyl]-2H-1,2,3-triazol-4-yl]methyl)ethane-1,2-diamine (pH and temperature not specified in the publication); 0.00025 mM for N1-methyl-N1-([4-[3-(trifluoromethyl)phenyl]-1H-pyrrol-3-yl]methyl)ethane-1,2-diamine (pH and temperature not specified in the publication); 0.00111 mM for N1-methyl-N1-([4-[3-(trifluoromethyl)phenyl]-1H-pyrrol-3-yl]methyl)ethane-1,2-diamine (pH and temperature not specified in the publication)
Names used: PRMT3; PRMT4; PRMT6; PRMT8; type I protein arginine methyltransferase

Stouth, D.W.; Manta, A.; Ljubicic, V. Protein arginine methyltransferase expression, localization, and activity during disuse-induced skeletal muscle plasticity (2018), Am. J. Physiol. Cell Physiol., 314, C177-C190 .
Organisms: Mus musculus
Protein: Prmt1 (Q9JIF0), Carm1 (Q9WVG6)
Function: physiological function (PRMT1 expression, localization, and activity are altered following denervation-induced inactivity. Evidence from correlation, colocalization, and interaction analyses strongly support the existence of a novel, functional PRMT1-AMPKPGC-1alpha axis in skeletal muscle that is active during phenotypic remodeling elicited by denervation-evoked atrophy); physiological function (PRMT4 expression, localization, and activity are altered following denervation-induced inactivity)
Expression: down-regulated (PRMT1 mRNA content in the denervated soleus muscle decreases by 32% and 37% as compared with the control muscle after 6 and 12 h, respectively); down-regulated (relative to the control muscle, PRMT4 mRNA expression levels in the denervated soleus muscle is decreased by 31% after 12 h); up-regulated (following 72 h and 168 h of denervation, PRMT1 protein content increases 3.6-5fold); up-regulated (PRMT4 mRNA content increases 2.3fold or 1.7fold in the denervated muscle compared with the control muscle after 72 and 168 h of denervation, respectively)
Localisation: cytosol (PRMT1 enzyme localization is concentrated in the cytosolic, membrane, and myonuclear compartments of mature myofibers); cytosol (PRMT4 enzyme localization is concentrated in the cytosolic, membrane, and myonuclear compartments of mature myofibers); membrane (PRMT1 enzyme localization is concentrated in the cytosolic, membrane, and myonuclear compartments of mature myofibers); membrane (PRMT4 enzyme localization is concentrated in the cytosolic, membrane, and myonuclear compartments of mature myofibers)
Source tissue: skeletal muscle (PRMT1 enzyme localization is concentrated in the cytosolic, membrane, and myonuclear compartments of mature myofibers); skeletal muscle (PRMT4 enzyme localization is concentrated in the cytosolic, membrane, and myonuclear compartments of mature myofibers)
Names used: CARM1; PRMT1; PRMT4; protein arginine methyltransferase 1; protein arginine methyltransferase 4

Yu, X.R.; Tang, Y.; Wang, W.J.; Ji, S.; Ma, S.; Zhong, L.; Zhang, C.H.; Yang, J.; Wu, X.A.; Fu, Z.Y.; Li, L.L.; Yang, S.Y. Discovery and structure-activity analysis of 4-((5-nitropyrimidin-4-yl)amino)benzimidamide derivatives as novel protein arginine methyltransferase 1 (PRMT1) inhibitors (2015), Bioorg. Med. Chem. Lett., 25, 5449-5453 .
Organisms: Homo sapiens
Protein: PRMT1 (Q99873)
Natural substrates and products: 2 S-adenosyl-L-methionine + [histone H4R3]-L-arginine -> 2 S-adenosyl-L-homocysteine + [histone H4R3]-Nomega,Nomega-dimethyl-L-arginine
Inhibitors (-): 4-([6-[(2H-1,3-benzodioxol-5-yl)amino]-5-nitropyrimidin-4-yl]amino)benzene-1-carboximidamide; 4-[(6-amino-5-nitropyrimidin-4-yl)amino]benzene-1-carboximidamide; 4-[(6-anilino-5-nitropyrimidin-4-yl)amino]benzene-1-carboximidamide (0.05 mM, 9% inhibition); 4-[[5-nitro-6-(4-sulfamoylanilino)pyrimidin-4-yl]amino]benzene-1-carboximidamide (0.05 mM, 28% inhibition); 4-[[6-(4-aminoanilino)-5-nitropyrimidin-4-yl]amino]benzene-1-carboximidamide (0.05 mM, 28% inhibition); 4-[[6-(4-carbamimidoylanilino)-5-nitropyrimidin-4-yl]amino]benzamide; 4-[[6-(4-cyanoanilino)-5-nitropyrimidin-4-yl]amino]benzene-1-carboximidamide; 4-[[6-(4-hydroxy-3,5-dimethoxyanilino)-5-nitropyrimidin-4-yl]amino]benzene-1-carboximidamide (0.05 mM, 44% inhibition); N2-[6-(4-carbamimidoylanilino)-5-nitropyrimidin-4-yl]glycinamide (0.05 mM, 49% inhibition); tert-butyl (4-[[6-(4-carbamimidoylanilino)-5-nitropyrimidin-4-yl]amino]phenyl)carbamate
Ki: 0.0017 mM for 4-[[6-(4-cyanoanilino)-5-nitropyrimidin-4-yl]amino]benzene-1-carboximidamide (pH and temperature not specified in the publication)
IC50: 0.002 mM for 4-[[6-(4-cyanoanilino)-5-nitropyrimidin-4-yl]amino]benzene-1-carboximidamide (pH and temperature not specified in the publication); 0.0093 mM for 4-[[6-(4-carbamimidoylanilino)-5-nitropyrimidin-4-yl]amino]benzamide (pH and temperature not specified in the publication); 0.013 mM for tert-butyl (4-[[6-(4-carbamimidoylanilino)-5-nitropyrimidin-4-yl]amino]phenyl)carbamate (pH and temperature not specified in the publication); 0.025 mM for 4-([6-[(2H-1,3-benzodioxol-5-yl)amino]-5-nitropyrimidin-4-yl]amino)benzene-1-carboximidamide (pH and temperature not specified in the publication); 0.038 mM for 4-[(6-amino-5-nitropyrimidin-4-yl)amino]benzene-1-carboximidamide (pH and temperature not specified in the publication)
Function: drug target (the enzyme (PRMT1) is a promising target for the treatment of cancer); physiological function (overexpression or dysregulation of PRMT1 is associated with many diseases, particularly cancer)
Application: medicine (potential application of PRMT1 inhibitors in cancer treatment)
Names used: PRMT1; protein arginine methyltransferase 1